MNXR161414: Phospholipid: diacylglycerol acyltransferase (16:1(9Z)/14:0/18:3(6Z,9Z,12Z))

Reaction: 1,2-Diacyl-sn-glycerol(16:1(9Z)/14:0) + Phosphatidylethanolamine(18:0/18:3(6Z,9Z,12Z)) = Triacylglycerol (16:1(9Z)/14:0/18:3(6Z,9Z,12Z)) + 1-octadecanoyl-sn-glycero-3-phosphoethanolamine
Not balanced or not checked.
Compounds:
- 1,2-Diacyl-sn-glycerol(16:1(9Z)/14:0) (MNXM1091519; biggM:12dgr1619Z140)
- Phosphatidylethanolamine(18:0/18:3(6Z,9Z,12Z)) (MNXM1093871; biggM:pe180183n6)
- Triacylglycerol (16:1(9Z)/14:0/18:3(6Z,9Z,12Z)) (MNXM1094189; biggM:tag1619Z140183n6)
- 1-octadecanoyl-sn-glycero-3-phosphoethanolamine (MNXM722840; chebi:75036), C23H48NO7P, charge 0, SMILES CCCCCCCCCCCCCCCCCC(=O)OC[C@@H](O)COP(=O)([O-])OCC[NH3+]

The same reaction in each source database:
- BiGG PLDAGAT_HDE_MYRS_GLNA_PE_12_c (Phospholipid: diacylglycerol acyltransferase (16:1(9Z)/14:0/18:3(6Z,9Z,12Z))): 1-Acyl-sn-glycero-3-phosphoethanolamine (n-C18:0) + Triacylglycerol (16:1(9Z)/14:0/18:3(6Z,9Z,12Z)) = 1,2-Diacyl-sn-glycerol(16:1(9Z)/14:0) + Phosphatidylethanolamine(18:0/18:3(6Z,9Z,12Z))
